2-Hydroxy-2H-benzo[h]chromene-2-carboxylate <=> cis-4-(1'-Hydroxynaphth-2'-yl)-2-oxobut-3-enoate
KEGG reaction R05642

## Equation
2-Hydroxy-2H-benzo[h]chromene-2-carboxylate <=> cis-4-(1'-Hydroxynaphth-2'-yl)-2-oxobut-3-enoate

## Compounds
  2-Hydroxy-2H-benzo[h]chromene-2-carboxylate (C11425, C14H10O4)
  cis-4-(1'-Hydroxynaphth-2'-yl)-2-oxobut-3-enoate (C11426, C14H10O4)

## Substrate-product pairs
  2-Hydroxy-2H-benzo[h]chromene-2-carboxylate / cis-4-(1'-Hydroxynaphth-2'-yl)-2-oxobut-3-enoate (RC03084)

## Pathways
  Polycyclic aromatic hydrocarbon degradation (map00624)
  Metabolic pathways (map01100)
  Microbial metabolism in diverse environments (map01120)
  Degradation of aromatic compounds (map01220)

## Enzymes
  (EC 5.1.2.-)
